Protein: Elk4 (ETS transcription factor ELK4)
Species: Mus musculus
Database: PhosphoSitePlus regulatory sites
Protein type: DNA-binding; Transcription, coactivator/corepressor
UniProt: P41158

Modified sites with a known effect (2):
- S380 phosphorylation: IHFWSTLsPFAPLSP | process: cell growth, altered | note: pro-B cell expansion | PMID 18356083
- S386 phosphorylation: LSPFAPLsPARLQGA | process: cell growth, altered | note: pro-B cell expansion | PMID 18356083
